MNXR111893: R08342

Reaction: L-alpha-Acetyl-N,N-dinormethadol = L-alpha-Acetyl-N-normethadol
Not balanced or not checked.
Compounds:
- L-alpha-Acetyl-N,N-dinormethadol (MNXM12048; chebi:80648), C21H27NO2, charge 0, SMILES CC[C@H](OC(C)=O)C(C[C@H](C)N)(C1=CC=CC=C1)C1=CC=CC=C1
- L-alpha-Acetyl-N-normethadol (MNXM7473; chebi:80647), C22H29NO2, charge 0, SMILES CC[C@H](OC(C)=O)C(C[C@H](C)NC)(C1=CC=CC=C1)C1=CC=CC=C1
EC numbers: 1.14.14.-; 1.14.14.1 (unspecific monooxygenase)

The same reaction in each source database:
- KEGG R08342: L-alpha-Acetyl-N-normethadol <=> L-alpha-Acetyl-N,N-dinormethadol
- ModelSEED rxn11869 (R08342): nor-LAAM = 2 H+ + dinor-LAAM
